Spontaneous tumour regression in keratoacanthomas is driven by Wnt/retinoic acid signalling cross-talk
Spontaneous tumour regression in keratoacanthomas is driven by Wnt/retinoic acid signalling cross-talk. Giovanni Zito, et al. Nat Commun. 2014 Mar 26;5:3543. PMC3974217, Figure 8

During Keratoacanthoma tumour growth, Wnt ligands secreted by the epithelium activate the Wnt pathway and sustain tumour growth. During keratoacanthoma regression, the RA signalling pathway is activated in both tumour epithelium and stroma; stromal Wnt inhibitors signal to the epithelium, thus inducing terminal differentiation and regression.

Text mining of the figure suggests these Homo sapiens genes: WNT4, WNT10B, WNT8B, WNT3A, WNT16, WNT2B, WNT9A, WNT10A, WNT11, WNT3, WNT5A, WNT7A, WNT7B, WNT8A, WNT9B, WNT2, WNT1, WNT5B, WNT6
